# xylan degradation locus of Lactococcus lactis subsp. lactis IO-1 (PUL0402)

Experimentally studied polysaccharide utilization locus (dbCAN-PUL).
Substrate: xylan
Direction: degradation
Organism: Lactococcus lactis subsp. lactis IO-1
Genome: AP012281, 1563593-1571798
Loci: lilo_1425-lilo_1430
Evidence: Northern Blot, enzyme activity assay
PMID: 11282589
CAZyme families: GH43_11|CBM91
Paper: Genetic evidence for a defective xylan degradation pathway in Lactococcus lactis. 11282589, Appl Environ Microbiol. 2001 Apr;67(4):1445-52. doi: 10.1128/AEM.67.4.1445-1452.2001.

Genetic and biochemical evidence for a defective xylan degradation pathway was found linked to the xylose operon in three lactococcal strains, Lactococcus lactis 210, L. lactis IO-1, and L. lactis NRRL B-4449. Immediately downstream of the xylulose kinase gene (xylB) (K. A. Erlandson, J.-H. Park, W. El Khal, H.-H. Kao, P. Basaran, S. Brydges, and C. A. Batt, Appl. Environ. Microbiol. 66:3974-3980, 1999) are two open reading frames encoding a mutarotase (xylM) and a xyloside transporter (xynT) and a partial open reading frame encoding a beta-xylosidase (xynB). These are functions previously unreported for lactococci or lactobacilli. The mutarotase activity of the putative xylM gene product was confirmed by overexpression of the L. lactis enzyme in Escherichia coli and purification of recombinant XylM. We hypothesize that the mutarotase links xylan degradation to xylose metabolism due to the anomeric preference of xylose isomerase. In addition, Northern hybridization experiments suggested that the xylM and xynTB genes are cotranscribed with the xylRAB genes, responsible for xylose metabolism. Although none of the three strains appeared to metabolize xylan or xylobiose, they exhibited xylosidase activity, and L. lactis IO-1 and L. lactis NRRL B-4449 had functional mutarotases.

Genes in order:

lilo_1425 (xynB), 1-1680 (-): CAZyme, GH43_11 + CBM91
lilo_1426 (xynT), 1705-3189 (-): transporter, TC 2.A.2.3.2
lilo_1427 (xylM), 3244-4248 (-): aldose 1-epimerase
lilo_1428 (xylB), 4251-5756 (-): xylulose kinase
lilo_1429 (xylA), 5823-7142 (-): xylose isomerase
lilo_1430 (xylR), 7247-8206 (+): transcription factor, HTH_AraC,HTH_AraC,DBD-SUPERFAMILY + 0036286,DBD-SUPERFAMILY + 0035607